beta-1,3-galactosyl-O-glycosyl-glycoprotein beta-1,6-N-acetylglucosaminyltransferase
Rhea reaction RHEA:56216

Enzyme classification: EC 2.4.1.102, beta-1,3-galactosyl-O-glycosyl-glycoprotein beta-1,6-N-acetylglucosaminyltransferase
Equation: a 3-O-[beta-D-galactosyl-(1->3)-N-acetyl-alpha-D-galactosaminyl]-L-threonyl-[protein] + UDP-N-acetyl-alpha-D-glucosamine = a 3-O-{beta-D-galactosyl-(1->3)-[N-acetyl-beta-D-glucosaminyl-(1->6)]-N-acetyl-alpha-D-galactosaminyl}-L-threonyl-[protein] + UDP + H(+)
Left side:
- a 3-O-[beta-D-galactosyl-(1->3)-N-acetyl-alpha-D-galactosaminyl]-L-threonyl-[protein]: GENERIC:13923; reactive part a 3-O-[beta-D-galactosyl-(1->3)-N-acetyl-alpha-D-galactosaminyl]-L-threonine residue (CHEBI:137950)
- UDP-N-acetyl-alpha-D-glucosamine [UDP-N-acetyl-α-D-glucosamine(2−)]: CHEBI:57705; formula C17H25N3O17P2, charge -2; SMILES CC(=O)N[C@H]1[C@@H](OP(=O)([O-])OP(=O)([O-])OC[C@H]2O[C@@H](n3ccc(=O)[nH]c3=O)[C@H](O)[C@@H]2O)O[C@H](CO)[C@@H](O)[C@@H]1O
Right side:
- a 3-O-{beta-D-galactosyl-(1->3)-[N-acetyl-beta-D-glucosaminyl-(1->6)]-N-acetyl-alpha-D-galactosaminyl}-L-threonyl-[protein]: GENERIC:14420; reactive part O(3)-{beta-D-galactosyl-(1->3)-[N-acetyl-beta-D-glucosaminyl-(1->6)]-N-acetyl-alpha-D-galactosaminyl}-L-threonine residue (CHEBI:139607)
- UDP [UDP(3−)]: CHEBI:58223; formula C9H11N2O12P2, charge -3; SMILES O=c1ccn([C@@H]2O[C@H](COP(=O)([O-])OP(=O)([O-])[O-])[C@@H](O)[C@H]2O)c(=O)[nH]1
- H(+) [hydron]: CHEBI:15378; formula H, charge 1; SMILES [H+]
Reaction SMILES (left to right): *N[C@H](C(*)=O)[C@@H](C)O[C@H]1O[C@H](CO)[C@H](O)[C@H](O[C@@H]2O[C@H](CO)[C@H](O)[C@H](O)[C@H]2O)[C@H]1NC(C)=O.CC(=O)N[C@H]1[C@@H](OP(=O)([O-])OP(=O)([O-])OC[C@H]2O[C@@H](N3C=CC(=O)NC3=O)[C@H](O)[C@@H]2O)O[C@H](CO)[C@@H](O)[C@@H]1O>>*N[C@H](C(*)=O)[C@@H](C)O[C@H]1O[C@H](CO[C@]2([H])O[C@H](CO)[C@@H](O)[C@H](O)[C@H]2NC(C)=O)[C@H](O)[C@H](O[C@@H]2O[C@H](CO)[C@H](O)[C@H](O)[C@H]2O)[C@H]1NC(C)=O.O=C1C=CN([C@@H]2O[C@H](COP(=O)([O-])OP(=O)([O-])[O-])[C@@H](O)[C@H]2O)C(=O)N1.[H+]
Status: approved, chemically balanced.
Gene Ontology function: GO:0003829 beta-1,3-galactosyl-O-glycosyl-glycoprotein beta-1,6-N-acetylglucosaminyltransferase activity
Cross-references: MetaCyc 2.4.1.102-RXN; KEGG R05912
Specific form of: a beta-D-galactosyl-(1->3)-N-acetyl-alpha-D-galactosaminyl derivative + UDP-N-acetyl-alpha-D-glucosamine = a beta-D-galactosyl-(1->3)-[N-acetyl-beta-D-glucosaminyl-(1->6)]-N-acetyl-alpha-D-galactosaminyl derivative + UDP + H(+) (RHEA:18705)

Enzymes curated in Swiss-Prot (19 proteins, 14 organisms):
- Bovine herpesvirus 4 (strain V. test) (BoHV-4) (Movar virus): Bo17, Beta-1,3-galactosyl-O-glycosyl-glycoprotein beta-1,6-N-acetylglucosaminyltransferase (Q9IZK2; experimental; PMID:10811884)
- Homo sapiens (Human): GCNT3, Beta-1,3-galactosyl-O-glycosyl-glycoprotein beta-1,6-N-acetylglucosaminyltransferase 3 (O95395; experimental; PMID:9915862); GCNT1, Beta-1,3-galactosyl-O-glycosyl-glycoprotein beta-1,6-N-acetylglucosaminyltransferase (Q02742; physiological direction left-to-right; experimental; PMID:1329093); GCNT4, Beta-1,3-galactosyl-O-glycosyl-glycoprotein beta-1,6-N-acetylglucosaminyltransferase 4 (Q9P109; experimental; PMID:10753916)
- Mus musculus (Mouse): Gcnt4, Beta-1,3-galactosyl-O-glycosyl-glycoprotein beta-1,6-N-acetylglucosaminyltransferase 4 (E9Q649; by similarity); Gcnt1, Beta-1,3-galactosyl-O-glycosyl-glycoprotein beta-1,6-N-acetylglucosaminyltransferase (Q09324; physiological direction left-to-right; experimental; PMID:22056345, PMID:12954635, PMID:9881978); Gcnt3, Beta-1,3-galactosyl-O-glycosyl-glycoprotein beta-1,6-N-acetylglucosaminyltransferase 3 (Q5JCT0; by similarity)
- Bos grunniens (Wild yak) (Bos mutus grunniens): GCNT3, Beta-1,3-galactosyl-O-glycosyl-glycoprotein beta-1,6-N-acetylglucosaminyltransferase 3 (Q866Z5; by similarity)
- Bos taurus (Bovine): GCNT3, Beta-1,3-galactosyl-O-glycosyl-glycoprotein beta-1,6-N-acetylglucosaminyltransferase 3 (Q7YQE1; by similarity); GCNT1, Beta-1,3-galactosyl-O-glycosyl-glycoprotein beta-1,6-N-acetylglucosaminyltransferase (Q92180; physiological direction left-to-right; curator inference; PMID:9490652)
- Bovine herpesvirus 4 (BoHV-4) (Movar virus): Bo17, Beta-1,3-galactosyl-O-glycosyl-glycoprotein beta-1,6-N-acetylglucosaminyltransferase (Q80RC7; by similarity)
- Bovine herpesvirus 4 (strain DN-599) (BoHV-4) (Movar virus): Bo17, Beta-1,3-galactosyl-O-glycosyl-glycoprotein beta-1,6-N-acetylglucosaminyltransferase (Q99CW3; by similarity)
- Bovine herpesvirus 4 (strain LVR140) (BoHV-4) (Movar virus): Bo17, Beta-1,3-galactosyl-O-glycosyl-glycoprotein beta-1,6-N-acetylglucosaminyltransferase (Q805R1; by similarity)
- Bubalus bubalis (Domestic water buffalo): GCNT3, Beta-1,3-galactosyl-O-glycosyl-glycoprotein beta-1,6-N-acetylglucosaminyltransferase 3 (Q1M0V6; by similarity)
- Danio rerio (Zebrafish) (Brachydanio rerio): gcnt4, Beta-1,3-galactosyl-O-glycosyl-glycoprotein beta-1,6-N-acetylglucosaminyltransferase 4 (Q71SG7; by similarity)
- Ovis aries (Sheep): GCNT3, Beta-1,3-galactosyl-O-glycosyl-glycoprotein beta-1,6-N-acetylglucosaminyltransferase 3 (Q866Z6; by similarity)
- Rattus norvegicus (Rat): Gcnt3, Beta-1,3-galactosyl-O-glycosyl-glycoprotein beta-1,6-N-acetylglucosaminyltransferase 3 (Q8CH87; by similarity)
- Syncerus caffer (African buffalo): GCNT3, Beta-1,3-galactosyl-O-glycosyl-glycoprotein beta-1,6-N-acetylglucosaminyltransferase 3 (Q866Z4; by similarity)
- Xenopus laevis (African clawed frog): gcnt3, Beta-1,3-galactosyl-O-glycosyl-glycoprotein beta-1,6-N-acetylglucosaminyltransferase 3 (Q5U258; by similarity)

Literature: PMID:9915862, PMID:10811884, PMID:6226356, PMID:6449508, PMID:10753916, PMID:6449507
